Drug: Zegruvirimat tosylate (USAN)
KEGG drug D12945

[Properties]
Formula: C49H70N4O5S. C7H8O3S
Exact mass: 998.5261
Mol weight: 999.37

[Efficacy]
Antiviral, Maturation inhibitor

[Targets]
HIV gag

[Pathways of the targets]
Viral genome structure (ko03230)
Viral life cycle - HIV-1 (ko03250)
Virion - Human immunodeficiency virus (ko03260)

[Classification]
Antimicrobials > Antivirals > Virus maturation inhibitor > HIV maturation inhibitor

[Comment]
Treatment of HIV infection
Chemical structure group: DG03319

[Cross-references]
CAS: 2965223-05-4
PubChem: 500141095
